zingerone
Homo sapiens, Comparative Toxicogenomics Database, MeSH C013738

Zingerone results in increased expression of protein:
- BAX, BID (PMID 31476248)

Zingerone results in decreased expression of protein:
- BCL2 (PMID 31476248)

Interactions in context:
- zingerone results in decreased expression of and results in decreased phosphorylation of AKT1 protein (PMID 32905641)
- zingerone binds to and results in decreased activity of AR protein (PMID 20226658)
- zingerone results in decreased expression of and results in decreased phosphorylation of MTOR protein (PMID 32905641)

Effects on cell and tissue processes:
- zingerone results in decreased cell-abiotic substrate adhesion, in Prostate, Cell Line, Tumor (PMID 32905641)
- zingerone results in decreased cellular metabolic process, in MCF-7 Cells (PMID 31476248)
- zingerone results in decreased cellular metabolic process, in Prostate, Cell Line, Tumor (PMID 32905641)
- [zingerone affects cellular response to UV-B] which affects cellular response to DNA damage stimulus, in Foreskin, Keratinocytes, Stem Cells (PMID 29117507)
- zingerone affects cellular response to UV-B, in Foreskin, Keratinocytes, Stem Cells (PMID 29117507)
- [zingerone affects cellular response to UV-B] which affects the expression of CDKN1A protein, in Foreskin, Keratinocytes, Stem Cells (PMID 29117507)
- [zingerone affects cellular response to UV-B] which affects the expression of DNMT1 mRNA, in Foreskin, Keratinocytes, Stem Cells (PMID 29117507)
- [zingerone affects cellular response to UV-B] which affects the expression of HDAC1 mRNA, in Foreskin, Keratinocytes, Stem Cells (PMID 29117507)
- [zingerone affects cellular response to UV-B] which affects the expression of IL1B protein, in Foreskin, Keratinocytes, Stem Cells (PMID 29117507)
- [zingerone affects cellular response to UV-B] which affects the expression of IL6 protein, in Foreskin, Keratinocytes, Stem Cells (PMID 29117507)
- [zingerone affects cellular response to UV-B] which affects the expression of PCNA mRNA, in Foreskin, Keratinocytes, Stem Cells (PMID 29117507)
- [zingerone affects cellular response to UV-B] which affects the expression of TERT mRNA, in Foreskin, Keratinocytes, Stem Cells (PMID 29117507)
- [zingerone affects cellular response to UV-B] which affects the expression of TNF protein, in Foreskin, Keratinocytes, Stem Cells (PMID 29117507)
- [zingerone affects cellular response to UV-B] which affects the expression of VEGFA mRNA, in Foreskin, Keratinocytes, Stem Cells (PMID 29117507)
- [zingerone affects cellular response to UV-B] which affects the phosphorylation of MAPK1 protein, in Foreskin, Keratinocytes, Stem Cells (PMID 29117507)
- [zingerone affects cellular response to UV-B] which affects the phosphorylation of MAPK3 protein, in Foreskin, Keratinocytes, Stem Cells (PMID 29117507)
- zingerone results in increased chromatin remodeling, in Prostate, Cell Line, Tumor (PMID 32905641)
- zingerone affects nucleus organization, in Prostate, Cell Line, Tumor, Cell Nucleus (PMID 32905641)
- zingerone results in increased reactive oxygen species biosynthetic process, in MCF-7 Cells, Intracellular Space (PMID 31476248)
- [zingerone results in increased reactive oxygen species biosynthetic process] which results in increased reactive oxygen species biosynthetic process, in MCF-7 Cells, Intracellular Space (PMID 31476248)
- zingerone affects regulation of mitochondrial membrane potential, in Prostate, Cell Line, Tumor, Mitochondria (PMID 32905641)
- zingerone results in decreased regulation of mitochondrial membrane potential, in MCF-7 Cells, Mitochondria (PMID 31476248)
- zingerone results in decreased wound healing, spreading of cells, in Prostate, Cell Line, Tumor (PMID 32905641)
